Reaction: H2O + 6-Hexanolide <-> 6-Hydroxyhexanoate (SABIO-RK)
Pathways: Caprolactam degradation; Degradation of aromatic compounds; Microbial metabolism in diverse environments
KEGG Reaction: R03751